A biochemical reaction

[Equation]
2,3-Dehydroacyl-CoA + 1-Acylglycerol <=> CoA + 1,2-Diacyl-sn-glycerol

[Compounds]
  CoA (C00010, C21H36N7O16P3S)
  2,3-Dehydroacyl-CoA (C00605, C24H37N7O17P3SR)
  1,2-Diacyl-sn-glycerol (C00641, C5H6O5R2)
  1-Acylglycerol (C01885, C4H7O4R)

[Substrate-product pairs]
  CoA / 2,3-Dehydroacyl-CoA (RC00004)
  1,2-Diacyl-sn-glycerol / 1-Acylglycerol (RC00037)

[Pathways]
  Glycerolipid metabolism (map00561)
  Metabolic pathways (map01100)

Name of this reaction: 2,3-dehydroacyl-CoA:2-acylglycerol O-acyltransferase
KEGG reaction R03756

[Enzymes]
  2-acylglycerol O-acyltransferase (EC 2.3.1.22)

[Orthologs]
  2-acylglycerol O-acyltransferase 3 (MOGAT3, MGAT3, K14456): human MOGAT3
  2-acylglycerol O-acyltransferase 2 (MOGAT2, MGAT2, K14457): human MOGAT2; budding yeast DGA1
  2-acylglycerol O-acyltransferase 1 (MOGAT1, MGAT1, K14458): human MOGAT1
  DGAT1/2-independent enzyme synthesizing storage lipids (TMEM68, DIESL, K29025): human TMEM68

[Comment]
  see R03838 (2-acyl type reaction)
